Transferrin[Fe(III)]2 <=> Apotransferrin + 2 Fe3+
KEGG reaction R04155

## Equation
Transferrin[Fe(III)]2 <=> Apotransferrin + 2 Fe3+

## Compounds
* Transferrin[Fe(III)]2 (C03179)
* Apotransferrin (C05780)
* Fe3+ (C14819, Fe)

## Pathways
* Porphyrin metabolism (map00860)
